Organism: Homo sapiens

Steps in order:

(1) EOMES and TBXT (T, Brachyury) bind the SNAI1 gene
Reaction: EOMES + SNAI1 gene + TBXT → EOMES:TBXT:SNAI1 gene
Compartment: nucleoplasm
Eomesodermin (EOMES) and TBXT (T, Brachyury) are expressed in mesoderm and endoderm progenitors in the primitive streak. In mesoderm progenitors EOMES and TBXT bind the promoter of the Snail1 (SNAI1) gene (inferred from mouse homologs). SNAI1 is a master regulator of epithelial to mesenchymal transition.
Where:
  EOMES:TBXT:SNAI1 gene = complex of EOMES, SNAI1 gene, TBXT
Follows, from another pathway: Expression of TBXT (T, Brachyury) in the primitive streak; Expression of EOMES in the primitive streak
Next: step 2

(2) Expression of SNAI1 during gastrulation
Reaction: SNAI1 gene → SNAI1
Compartment: nucleoplasm
Activated by: FGFR1 [plasma membrane] | EOMES:TBXT:SNAI1 gene
The Snail1 (SNAI1) gene is transcribed to yield mRNA and the mRNA is translated to yield SNAI1 protein. Transcription of SNAI1 is activated by EOMES and TBXT (inferred from mouse homologs) and by FGF signaling via FGFR1 (inferred from mouse homologs).
Next: step 3, step 5, step 4

(3) SNAI1 binds the OCLN gene
Reaction: SNAI1 + OCLN gene → SNAI1:OCLN gene
Compartment: nucleoplasm
Snail1 (SNAI1) binds the promoter of the Occludin (OCLN) gene and represses expression of OCLN, a component of tight junctions (inferred from mouse homologs).
Where:
  SNAI1:OCLN gene = complex of SNAI1, OCLN gene

(4) SNAI1 binds the CDH1 gene
Reaction: CDH1 gene + SNAI1 → SNAI1:CDH1 gene
Compartment: nucleoplasm
In cancer cells it has been shown that Snail (SNAI1) protein binds the promoter of the E-Cadherin (CDH1) gene and represses expression of CDH1 (Batlle et al. 2000, Maturi et al. 2018, and inferred from mouse homologs). Repression of CDH1 by SNAI1 results in a reduction in CDH1 protein at the plasma membrane that causes loss of contact between epithelial cells during the epithelial to mesenchyme transition that is required for mesoderm formation (inferred from mouse embryos). SNAI1 efficient repression and binding to human and mouse CDH1 promoter require intact zinc finger motifs ZF1 and ZF2 (Villarejo et al. 2014). SMAD3:SMAD4 heterotrimer may be involved in the recruitment of SNAI1 to the CDH1 gene promoter (Vincent et al. 2009).
Where:
  SNAI1:CDH1 gene = complex of CDH1 gene, SNAI1
Evidence (PubMed): 24297167, 19597490, 29729076, 10655587, 11689706

(5) SNAI1 binds the CLDN7 gene
Reaction: SNAI1 + CLDN7 gene → SNAI1:CLDN7 gene
Compartment: nucleoplasm
Snail1 (SNAI1) binds the promoter of the Claudin-7 (CLDN7) gene and represses transcription of CLDN7, a component of tight junctions (inferred from mouse homologs).
Where:
  SNAI1:CLDN7 gene = complex of SNAI1, CLDN7 gene

Participating genes (7): CDH1, CLDN7, EOMES, FGFR1, OCLN, SNAI1, TBXT

Name of the pathway: Epithelial-Mesenchymal Transition (EMT) during gastrulation
Reactome R-HSA-9758919; GO: epithelial to mesenchymal transition (GO:0001837)

Part of: Gastrulation

During the epithelial-mesenchymal transition (EMT) during gastrulation, epithelial cells in the primitive streak transition to dissociated mesenchymal cells, allowing them to leave the epithelial epiblast (reviewed in Francou and Anderson 2020). EMT is induced by FGF, WNT, NODAL, and BMP signaling pathways that are present on the posterior side of the embryo (reviewed in Morgani and Hadjantonakis 2021). The FGF pathway in particular has been implicated in the regulation of EMT during gastrulation (inferred from mouse embryos in Ciruna and Rossant 2001). In later stage cancer cells the TGFbeta signaling pathway is a major inducer of EMT that leads to metastasis (reviewed in Hao et al. 2019). During gastrulation BMP4 and NODAL of the TGFbeta pathways are also probably involved in EMT (Martyn et al. 2018).
This epithelial-mesenchymal transition (EMT) is responsible for formation of mesoderm. An incomplete EMT appears to be responsible for formation of endoderm (inferred from mouse embryos in Viotti et al. 2014, Scheibner et al. 2021). Prospective definitive endoderm cells leave the epiblast layer together with mesoderm cells and eventually integrate and displace the extraembryonic visceral endoderm layer (inferred from mouse embryos in Viotti et al. 2014).
SNAIL (SNAI1), a transcription factor activated in the primitive streak (inferred from the mouse homolog in Carver et al. 2001), participates in crucial events in the EMT that creates mesoderm: the downregulation of cell adhesion proteins E-cadherin (Cadherin-1, CDH1), Occludin (OLCN), and Claudins that results in loss of contact between cells. Instead, cells switch to expression of N-cadherin and mesenchymal gene programs.
Both EOMES and TBXT activate expression of SNAI1 at the primitive streak but not in definitive endoderm progenitors. SNAI1 represses CDH1 expression (reviewed in Bardot et al. 2020), OCLN expression (inferred from mouse homologs in Ikenouchi et al. 2003), and expression of Claudins (inferred from mouse homologs in Ikenouchi et al. 2003). Downregulation of CDH1 also occurs posttranslationally through an incompletely characterized mechanism involving NIK, p38 MAPK, and EBP41L5 (inferred from mouse homologs in Lee et al. 2007, Hirano et al. 2008). SNAI1 but not SNAI2 is required for proper EMT during gastrulation. Other factors required for EMT during gastrulation include p120-catenin, which regulates WNT signaling and EMT (inferred from mouse homologs in Hernandez-Martinez et al. 2019); Crumbs2, which promotes cell ingression (inferred from mouse homologs in Ramkumar et al. 2016); RhoA and microtubules, which control cell basement interactions (inferred from mouse homologs in Nakaya et al. 2008); and p38 and p38 interacting protein, which are critical for downregulating E-Cadherin (Zohn et al. 2006).
Evidence (PubMed): 12668723, 32473204, 31195692, 11703922, 18794329, 32143751, 11689706, 29795348, 34113749, 34168324, 25349455